Schematic summarizing the mechanism by which ITPR1 promotes trigeminal neuropathic pain
ER stress-induced ITPR1/ANO1 signaling drives trigeminal neuropathic pain through calcium-dependent neuronal hyperexcitability. Huan-Jun Lu, et al. J Headache Pain. 2026;27(1). PMC12771991, F9

Schematic summarizing the mechanism by which ITPR1 promotes trigeminal neuropathic pain. Following trigeminal nerve injury, ER stress is induced in TG neurons, which upregulates ITPR1 expression via the transcription factor RUNX2, leading to enhanced Ca²⁺ release from ER stores. These localized Ca²⁺ signals activate the ERK signaling pathway, resulting in hyperexcitability of sensory neurons and increased expression of pro-inflammatory mediators, including TNF-α, IL-1β, IL-6, and CCL2. Additionally, ITPR1 functionally couples with ANO1, where ITPR1-mediated Ca²⁺ release potentiates ANO1 activation. This interaction promotes Cl⁻ efflux and subsequent membrane depolarization, further lowering the activation threshold of sensory neurons and perpetuating trigeminal neuropathic pain. The illustration was generated using BioRender

Text mining of the figure suggests these Homo sapiens genes: ITPR1, TG, ANO1, RUNX2, CCL2
